Network: Transport of natrium/calcium, CHRN
KEGG network element N01895, Homo sapiens
Type: Reference

## Definition
Acetylcholine -> CHRN -> (Na+,Ca2+)

## Steps
1) Acetylcholine activates CHRN ((CHRNA3, CHRNA4, CHRNA6, CHRNA7, CHRFAM7A)+(CHRNB2, CHRNB4)).
2) CHRN leads to (Na+,Ca2+) (Sodium cation, Calcium cation).

## Metabolites
- Acetylcholine (C01996)
- Sodium cation (C01330)
- Calcium cation (C00076)

## Genes
- CHRNA3; cholinergic receptor nicotinic alpha 3 subunit (GeneID 1136)
- CHRNA4; cholinergic receptor nicotinic alpha 4 subunit (GeneID 1137)
- CHRNA6; cholinergic receptor nicotinic alpha 6 subunit (GeneID 8973)
- CHRNA7; cholinergic receptor nicotinic alpha 7 subunit (GeneID 1139)
- CHRFAM7A; CHRNA7 (exons 5-10) and FAM7A (exons A-E) fusion (GeneID 89832)
- CHRNB2; cholinergic receptor nicotinic beta 2 subunit (GeneID 1141)
- CHRNB4; cholinergic receptor nicotinic beta 4 subunit (GeneID 1143)

## Network maps
- Neuroactive ligand signaling (nt06544)

## Pathways
- Cholinergic synapse (hsa04725)
- Neuroactive ligand signaling (hsa04082)

## References
- Nimgampalle M et al. Neurotransmitter systems in the etiology of major neurological disorders: Emerging insights and therapeutic implications. Ageing Res Rev 89:101994 (2023) doi:10.1016/j.arr.2023.101994
- Wang Y et al. Cholinergic Signaling, Neural Excitability, and Epilepsy. Molecules 26:molecules26082258 (2021) doi:10.3390/molecules26082258
- Oleksak P et al. Neuropharmacology of Cevimeline and Muscarinic Drugs-Focus on Cognition and Neurodegeneration. Int J Mol Sci 22:ijms22168908 (2021) doi:10.3390/ijms22168908
